Level of organisation: Tissue
Component: object uric acid (CHEBI:27226), action increased
Upstream events: Increased, blood uric acid concentration
Downstream events: Occurrence, renal proximal tubular necrosis

Name: Occurrence, tophi (urate) deposition
Key event 1102, AOP-Wiki

Part of:
- Organic anion transporter (OAT1) inhibition leading to renal failure and mortality (AOP 138, as key event)
- Cyclooxygenase 1 (COX1) inhibition leading to renal failure and mortality (AOP 177, as key event)